EC 1.13.11.M6 (BRENDA)
BRENDA pathways: 3-chlorocatechol degradation
KEGG pathways: Chlorocyclohexane and chlorobenzene degradation; Microbial metabolism in diverse environments
MetaCyc pathways: 1,4-dichlorobenzene degradation; 3,4,6-trichlorocatechol degradation; 3,5-dichlorocatechol degradation; 3-chlorocatechol degradation I (ortho); 3-chlorocatechol degradation II (ortho); 4,5-dichlorocatechol degradation; 4-chlorocatechol degradation; 5-chloro-3-methyl-catechol degradation; chlorosalicylate degradation